Organism: Homo sapiens
Source: CORUM
Cell line: in vitro
Purification: electrophoretic mobility shift assay
Reference: PMID 10786834

Subunits (2):
- NCBP1 (nuclear cap binding protein subunit 1): Nuclear cap-binding protein subunit 1
- NCBP2 (nuclear cap binding protein subunit 2): Nuclear cap-binding protein subunit 2

Complex: CBC complex (cap binding complex)
The heterodimeric nuclear cap binding complex (CBC) binds to 5'-capped polymerase II transcripts. It enhances the efficiency of several mRNA maturation steps and is essential for U snRNA nuclear export in multicellular eukaryotes.
Functions: RNA binding; nucleus; RNA transport; RNA transmembrane transporter activity; nuclear transport
